Curated chemical-gene interactions, Comparative Toxicogenomics Database
Organism: Canis lupus familiaris

The compound results in decreased expression of mRNA:
- NCF1, NOX4 (PMID 15502390)

The compound results in increased activity of protein:
- NOS3 (PMID 15502390)

The compound results in increased expression of mRNA:
- NOS3 (PMID 15502390)

Compound: pitavastatin (MeSH C108475)
